One subsystem of Recon 2, a genome-scale metabolic model of Homo sapiens, version 2.04: 8 reactions and 3 genes.

reaction | equation | compartment | EC | gene rule | PMID
Itaconate--CoA ligase (GDP-forming), mitochondrial | CoA + GTP + itaconate(2-) <-> phosphate + GDP + itaconyl-CoA(5-) | mitochondrion | 6.2.1.4 | SUCLG1 and SUCLG2 | 13783048
L-Citramalyl-CoA hydro-lyase, mitochondrial | H2O + itaconyl-CoA(5-) <-> (3S)-citramalyl-CoA(5-) | mitochondrion | 4.2.1.56 | - | 13502348, 13783048
L-Citramalyl-CoA pyruvate-lyase | (3S)-citramalyl-CoA(5-) -> pyruvate + Acetyl-CoA | mitochondrion | 4.1.3.25 | - | 13783048
methylglutaconase, mitochondrial | (3S)-citramalyl-CoA(5-) <-> H2O + Mesaconyl-CoA | mitochondrion | - | - | 13783048
mesaconate--CoA ligase (ADP-forming), mitochondrial | CoA + ATP + Mesaconate <-> ADP + phosphate + Mesaconyl-CoA | mitochondrion | 6.2.1.5 | SUCLG1 and SUCLA2 | 13783048
mesaconate--CoA ligase (GDP-forming) | CoA + GTP + Mesaconate <-> phosphate + GDP + Mesaconyl-CoA | mitochondrion | 6.2.1.4 | SUCLG1 and SUCLG2 | 13783048
Mesaconyl-CoA pyruvate-lyase | H2O + Mesaconyl-CoA -> pyruvate + Acetyl-CoA | mitochondrion | 4.1.3.25 | - | 13783048
Itaconate--CoA ligase (ADP-forming), mitochondrial | CoA + ATP + itaconate(2-) <-> ADP + phosphate + itaconyl-CoA(5-) | mitochondrion | 6.2.1.5 | SUCLG1 and SUCLA2 | 13783048

Genes: SUCLG1, SUCLG2, SUCLA2

Subsystem: C5-branched dibasic acid metabolism